Compound: 3-Hydroxy-3-(3-hydroxy-4-methoxyphenyl)propionyl-CoA
KEGG compound C07302

## Properties
* Formula: C31H46N7O20P3S
* Exact mass: 961.1731
* Mol weight: 961.7181

## Cross-references
* PubChem: 9510
* ChEBI: 15482
* NIKKAJI: J2.765.020A
